Gluconeogenesis in Rhodopseudomonas palustris (strain BisB5)

Class: Carbohydrate biosynthesis

Member: Phosphoenolpyruvate carboxykinase (ATP), gene pckA (RPD_0365), UniProt Q13E86, EC 4.1.1.49
  oxaloacetate + ATP = phosphoenolpyruvate + ADP + CO2 [RHEA:18617]
  Cofactors: Mn(2+)
  Location: Cytoplasm
  Evidence for the pathway: by sequence model
